Fatty acid biosynthesis in Synechocystis sp. PCC 6803
Subsystem of iJN678, a genome-scale metabolic model of Synechocystis sp. PCC 6803. It holds 102 reactions and 15 genes.

1. 3-hydroxyacyl-[acyl-carrier-protein] dehydratase (n-C18:0) (3HAD180), EC 4.2.1.61, 4.2.1.-, 2.3.1.-
   (R)-3-Hydroxyoctadecanoyl-[acyl-carrier protein] -> H2O + Trans-octadec-2-enoyl-[acyl-carrier protein]  (cytosol)
   Genes: fabZ

2. Enoyl-[acyl-carrier-protein] reductase (NADPH) (n-C18:0) (EAR180y), EC 1.3.1.10
   H+ + NADPH + Trans-octadec-2-enoyl-[acyl-carrier protein] -> NADP+ + Octadecanoyl-ACP (n-C18:0ACP)  (cytosol)
   Genes: envM

3. 1-octadecanoyl-sn-glycerol 3-phosphate O-acyltransferase (n-C18:0) (AGPAT180), EC 2.3.1.51
   1-octadecanoyl-sn-glycerol 3-phosphate + Octadecanoyl-ACP (n-C18:0ACP) -> Acyl carrier protein + 1,2-dioctadecanoyl-sn-glycerol 3-phosphate  (cytosol)
   Genes: sll1848

4. Malonyl-CoA-ACP transacylase (MCOATA), EC 2.3.1.85, 2.3.1.86, 2.3.1.0, 2.3.1.39, 2.3.1.-
   Acyl carrier protein + Malonyl CoA <-> CoA + Malonyl-[acyl-carrier protein]  (cytosol)
   Genes: fabD

5. 3-oxoacyl-[acyl-carrier-protein] synthase (n-C10:0) (3OAS100), EC 2.3.1.86
   H+ + Malonyl-[acyl-carrier protein] + Octanoyl-ACP (n-C8:0ACP) -> 3-Oxodecanoyl-[acyl-carrier protein] + Acyl carrier protein + CO2  (cytosol)
   Genes: fabF or fabF

6. 3-oxoacyl-[acyl-carrier-protein] reductase (n-C10:0) (3OAR100), EC 2.3.1.86, 2.3.1.-, 2.3.1.85, 1.1.1.100
   3-Oxodecanoyl-[acyl-carrier protein] + H+ + NADPH <-> (R)-3-Hydroxydecanoyl-[acyl-carrier protein] + NADP+  (cytosol)
   Genes: fabG

7. 3-hydroxyacyl-[acyl-carrier-protein] dehydratase (n-C10:0) (3HAD100), EC 2.3.1.85, 4.2.1.58, 4.2.1.60, 2.3.1.86, 4.2.1.61, 4.2.1.59, 2.3.1.-
   (R)-3-Hydroxydecanoyl-[acyl-carrier protein] -> H2O + Trans-Dec-2-enoyl-[acyl-carrier protein]  (cytosol)
   Genes: fabZ

8. Enoyl-[acyl-carrier-protein] reductase (NADPH) (n-C10:0) (EAR100y), EC 2.3.1.86
   H+ + NADPH + Trans-Dec-2-enoyl-[acyl-carrier protein] -> Decanoyl-ACP (n-C10:0ACP) + NADP+  (cytosol)
   Genes: envM

9. 3-oxoacyl-[acyl-carrier-protein] synthase (n-C12:0) (3OAS120), EC 2.3.1.86
   Decanoyl-ACP (n-C10:0ACP) + H+ + Malonyl-[acyl-carrier protein] -> 3-Oxododecanoyl-[acyl-carrier protein] + Acyl carrier protein + CO2  (cytosol)
   Genes: fabF or fabF

10. 3-oxoacyl-[acyl-carrier-protein] reductase (n-C12:0) (3OAR120), EC 2.3.1.86, 2.3.1.-, 2.3.1.85, 1.1.1.100
   3-Oxododecanoyl-[acyl-carrier protein] + H+ + NADPH <-> (R)-3-Hydroxydodecanoyl-[acyl-carrier protein] + NADP+  (cytosol)
   Genes: fabG

11. 3-hydroxyacyl-[acyl-carrier-protein] dehydratase (n-C12:0) (3HAD120), EC 2.3.1.85, 4.2.1.58, 4.2.1.60, 2.3.1.86, 4.2.1.61, 4.2.1.59, 2.3.1.-
   (R)-3-Hydroxydodecanoyl-[acyl-carrier protein] -> H2O + Trans-Dodec-2-enoyl-[acyl-carrier protein]  (cytosol)
   Genes: fabZ

12. Enoyl-[acyl-carrier-protein] reductase (NADPH) (n-C12:0) (EAR120y), EC 2.3.1.86
   H+ + NADPH + Trans-Dodec-2-enoyl-[acyl-carrier protein] -> Dodecanoyl-ACP (n-C12:0ACP) + NADP+  (cytosol)
   Genes: envM

13. 3-oxoacyl-[acyl-carrier-protein] synthase (n-C14:0) (3OAS140), EC 2.3.1.86
   Dodecanoyl-ACP (n-C12:0ACP) + H+ + Malonyl-[acyl-carrier protein] -> 3-Oxotetradecanoyl-[acyl-carrier protein] + Acyl carrier protein + CO2  (cytosol)
   Genes: fabF or fabF

14. 3-oxoacyl-[acyl-carrier-protein] reductase (n-C14:0) (3OAR140), EC 2.3.1.86, 2.3.1.-, 2.3.1.85, 1.1.1.100
   3-Oxotetradecanoyl-[acyl-carrier protein] + H+ + NADPH -> (R)-3-Hydroxytetradecanoyl-[acyl-carrier protein] + NADP+  (cytosol)
   Genes: fabG

15. 3-hydroxyacyl-[acyl-carrier-protein] dehydratase (n-C14:0) (3HAD140), EC 2.3.1.85, 2.3.1.86, 4.2.1.61, 4.2.1.59, 2.3.1.-
   (R)-3-Hydroxytetradecanoyl-[acyl-carrier protein] -> H2O + Trans-Tetradec-2-enoyl-[acyl-carrier protein]  (cytosol)
   Genes: fabZ

16. Enoyl-[acyl-carrier-protein] reductase (NADPH) (n-C14:0) (EAR140y), EC 2.3.1.86
   H+ + NADPH + Trans-Tetradec-2-enoyl-[acyl-carrier protein] -> Myristoyl-ACP (n-C14:0ACP) + NADP+  (cytosol)
   Genes: envM

17. 3-oxoacyl-[acyl-carrier-protein] synthase (n-C16:0) (3OAS160), EC 2.3.1.86
   H+ + Malonyl-[acyl-carrier protein] + Myristoyl-ACP (n-C14:0ACP) -> 3-Oxohexadecanoyl-[acyl-carrier protein] + Acyl carrier protein + CO2  (cytosol)
   Genes: fabF or fabF

18. 3-oxoacyl-[acyl-carrier-protein] reductase (n-C16:0) (3OAR160), EC 2.3.1.86, 2.3.1.-, 2.3.1.85, 1.1.1.100
   3-Oxohexadecanoyl-[acyl-carrier protein] + H+ + NADPH <-> R-3-hydroxypalmitoyl-[acyl-carrier protein] + NADP+  (cytosol)
   Genes: fabG

19. 3-hydroxyacyl-[acyl-carrier-protein] dehydratase (n-C16:0) (3HAD160), EC 2.3.1.85, 2.3.1.86, 4.2.1.61, 4.2.1.59, 2.3.1.-
   R-3-hydroxypalmitoyl-[acyl-carrier protein] -> H2O + Trans-Hexadec-2-enoyl-[acyl-carrier protein]  (cytosol)
   Genes: fabZ

20. Enoyl-[acyl-carrier-protein] reductase (NADPH) (n-C16:0) (EAR160y), EC 1.3.1.10
   H+ + NADPH + Trans-Hexadec-2-enoyl-[acyl-carrier protein] -> NADP+ + Palmitoyl-ACP (n-C16:0ACP)  (cytosol)
   Genes: envM

21. 1-hexadecanoyl-sn-glycerol 3-phosphate O-acyltransferase (n-C16:0) (AGPAT160), EC 2.3.1.51
   1-hexadecanoyl-sn-glycerol 3-phosphate + Palmitoyl-ACP (n-C16:0ACP) -> Acyl carrier protein + 1,2-dihexadecanoyl-sn-glycerol 3-phosphate  (cytosol)
   Genes: sll1848

22. Acetyl-CoA ACP transacylase (ACOATA), EC 2.3.1.180, 2.3.1.85, 2.3.1.86, 2.3.1.179, 2.3.1.-, 2.3.1.38, 2.3.1.41
   Acyl carrier protein + Acetyl-CoA <-> Acetyl-ACP + CoA  (cytosol)
   Genes: fabF

23. Beta-ketoacyl-ACP synthase (KAS14), EC 2.3.1.180, 2.3.1.85, 2.3.1.86, 2.3.1.179, 2.3.1.-, 2.3.1.41
   Acetyl-ACP + H+ + Malonyl-[acyl-carrier protein] -> Acyl carrier protein + Acetoacetyl-ACP + CO2  (cytosol)
   Genes: fabH

24. 3-oxoacyl-[acyl-carrier-protein] reductase (n-C4:0) (3OAR40), EC 1.1.1.100
   Acetoacetyl-ACP + H+ + NADPH <-> (3R)-3-Hydroxyacyl-[acyl-carrier protein] + NADP+  (cytosol)
   Genes: fabG

25. 3-hydroxyacyl-[acyl-carrier-protein] dehydratase (n-C4:0) (3HAD40), EC 4.2.1.58
   (3R)-3-Hydroxyacyl-[acyl-carrier protein] -> But-2-enoyl-[acyl-carrier protein] + H2O  (cytosol)
   Genes: fabZ

26. Enoyl-[acyl-carrier-protein] reductase (NADPH) (n-C4:0) (EAR40y), EC 2.3.1.86
   But-2-enoyl-[acyl-carrier protein] + H+ + NADPH -> Butyryl-ACP (n-C4:0ACP) + NADP+  (cytosol)
   Genes: envM

27. 3-oxoacyl-[acyl-carrier-protein] synthase (n-C6:0) (3OAS60), EC 2.3.1.86
   Butyryl-ACP (n-C4:0ACP) + H+ + Malonyl-[acyl-carrier protein] -> 3-Oxohexanoyl-[acyl-carrier protein] + Acyl carrier protein + CO2  (cytosol)
   Genes: fabF or fabF

28. 3-oxoacyl-[acyl-carrier-protein] reductase (n-C6:0) (3OAR60), EC 2.3.1.86, 2.3.1.-, 2.3.1.85, 1.1.1.100
   3-Oxohexanoyl-[acyl-carrier protein] + H+ + NADPH <-> (R)-3-Hydroxyhexanoyl-[acyl-carrier protein] + NADP+  (cytosol)
   Genes: fabG

29. 3-hydroxyacyl-[acyl-carrier-protein] dehydratase (n-C6:0) (3HAD60), EC 2.3.1.85, 4.2.1.58, 2.3.1.86, 4.2.1.59, 2.3.1.-
   (R)-3-Hydroxyhexanoyl-[acyl-carrier protein] -> H2O + Trans-Hex-2-enoyl-[acyl-carrier protein]  (cytosol)
   Genes: fabZ

30. Enoyl-[acyl-carrier-protein] reductase (NADPH) (n-C6:0) (EAR60y), EC 2.3.1.86
   H+ + NADPH + Trans-Hex-2-enoyl-[acyl-carrier protein] -> Hexanoyl-ACP (n-C6:0ACP) + NADP+  (cytosol)
   Genes: envM

31. 3-oxoacyl-[acyl-carrier-protein] synthase (n-C8:0) (3OAS80), EC 2.3.1.86
   H+ + Hexanoyl-ACP (n-C6:0ACP) + Malonyl-[acyl-carrier protein] -> 3-Oxooctanoyl-[acyl-carrier protein] + Acyl carrier protein + CO2  (cytosol)
   Genes: fabF or fabF

32. 3-oxoacyl-[acyl-carrier-protein] reductase (n-C8:0) (3OAR80), EC 2.3.1.86, 2.3.1.-, 2.3.1.85, 1.1.1.100
   3-Oxooctanoyl-[acyl-carrier protein] + H+ + NADPH <-> (R)-3-Hydroxyoctanoyl-[acyl-carrier protein] + NADP+  (cytosol)
   Genes: fabG

33. 3-hydroxyacyl-[acyl-carrier-protein] dehydratase (n-C8:0) (3HAD80), EC 2.3.1.85, 4.2.1.58, 2.3.1.86, 4.2.1.61, 4.2.1.59, 2.3.1.-
   (R)-3-Hydroxyoctanoyl-[acyl-carrier protein] -> H2O + Trans-Oct-2-enoyl-[acyl-carrier protein]  (cytosol)
   Genes: fabZ

34. Enoyl-[acyl-carrier-protein] reductase (NADPH) (n-C8:0) (EAR80y), EC 2.3.1.86
   H+ + NADPH + Trans-Oct-2-enoyl-[acyl-carrier protein] -> NADP+ + Octanoyl-ACP (n-C8:0ACP)  (cytosol)
   Genes: envM

35. CDP-diacylglycerol synthetase (n-C16:0) (DASYN160), EC 2.7.7.41
   CTP + H+ + 1,2-dihexadecanoyl-sn-glycerol 3-phosphate -> CDP-1,2-dihexadecanoylglycerol + Diphosphate  (cytosol)
   Genes: cdsA

36. Phosphatidylglycerol synthase (n-C16:0) (PGSA160), EC 2.7.8.5
   CDP-1,2-dihexadecanoylglycerol + Glycerol 3-phosphate -> CMP + H+ + Phosphatidylglycerophosphate (dihexadecanoyl, n-C16:0)  (cytosol)
   Genes: pgsA

37. Phosphatidylglycerol phosphate phosphatase (n-C16:0) (PGPP160), EC 3.1.3.27
   H2O + Phosphatidylglycerophosphate (dihexadecanoyl, n-C16:0) -> Phosphatidylglycerol (dihexadecanoyl, n-C16:0) + Phosphate  (cytosol)

38. Glycerol-3-phosphate acyltransferase (C16:0) (G3PAT160), EC 2.3.1.15
   Glycerol 3-phosphate + Palmitoyl-ACP (n-C16:0ACP) -> 1-hexadecanoyl-sn-glycerol 3-phosphate + Acyl carrier protein  (cytosol)
   Genes: sll1510 or sll1973

39. 3-oxoacyl-[acyl-carrier-protein] synthase (n-C18:0) (3OAS180), EC 2.3.1.41
   H+ + Malonyl-[acyl-carrier protein] + Palmitoyl-ACP (n-C16:0ACP) -> 3-Oxooctadecanoyl-[acyl-carrier protein] + Acyl carrier protein + CO2  (cytosol)
   Genes: fabF or fabF

40. 3-oxoacyl-[acyl-carrier-protein] reductase (n-C18:0) (3OAR180), EC 1.1.1.100
   3-Oxooctadecanoyl-[acyl-carrier protein] + H+ + NADPH -> (R)-3-Hydroxyoctadecanoyl-[acyl-carrier protein] + NADP+  (cytosol)
   Genes: fabG

41. Trans-2-decenoyl-ACP isomerase (T2DECAI)
   Trans-Dec-2-enoyl-[acyl-carrier protein] <-> Cis-dec-3-enoyl-[acyl-carrier protein] (n-C10:1)  (cytosol)

42. 3-oxoacyl-[acyl-carrier-protein] synthase (n-C12:1) (3OAS121), EC 2.3.1.41
   Cis-dec-3-enoyl-[acyl-carrier protein] (n-C10:1) + H+ + Malonyl-[acyl-carrier protein] -> 3-oxo-cis-dodec-5-enoyl-[acyl-carrier protein] + Acyl carrier protein + CO2  (cytosol)
   Genes: fabF or fabF

43. 3-oxoacyl-[acyl-carrier-protein] reductase (n-C12:1) (3OAR121), EC 1.1.1.100
   3-oxo-cis-dodec-5-enoyl-[acyl-carrier protein] + H+ + NADPH -> (R)-3-hydroxy-cis-dodec-5-enoyl-[acyl-carrier protein] + NADP+  (cytosol)
   Genes: fabG

44. 3-hydroxyacyl-[acyl-carrier-protein] dehydratase (n-C12:1) (3HAD121), EC 4.2.1.61
   (R)-3-hydroxy-cis-dodec-5-enoyl-[acyl-carrier protein] -> H2O + Trans-3-cis-5-dodecenoyl-[acyl-carrier protein]  (cytosol)
   Genes: fabZ

45. Enoyl-[acyl-carrier-protein] reductase (NADPH) (n-C12:1) (EAR121y), EC 1.3.1.10
   H+ + NADPH + Trans-3-cis-5-dodecenoyl-[acyl-carrier protein] -> Cis-dodec-5-enoyl-[acyl-carrier protein] (n-C12:1) + NADP+  (cytosol)
   Genes: envM

46. 3-oxoacyl-[acyl-carrier-protein] synthase (n-C14:1) (3OAS141), EC 2.3.1.41
   Cis-dodec-5-enoyl-[acyl-carrier protein] (n-C12:1) + H+ + Malonyl-[acyl-carrier protein] -> 3-oxo-cis-myristol-7-eoyl-[acyl-carrier protein] + Acyl carrier protein + CO2  (cytosol)
   Genes: fabF or fabF

47. 3-oxoacyl-[acyl-carrier-protein] reductase (n-C14:1) (3OAR141), EC 1.1.1.100
   3-oxo-cis-myristol-7-eoyl-[acyl-carrier protein] + H+ + NADPH -> (R)-3-hydroxy-cis-myristol-7-eoyl-[acyl-carrier protein] + NADP+  (cytosol)
   Genes: fabG

48. 3-hydroxyacyl-[acyl-carrier-protein] dehydratase (n-C14:1) (3HAD141), EC 4.2.1.61
   (R)-3-hydroxy-cis-myristol-7-eoyl-[acyl-carrier protein] -> H2O + Trans-3-cis-7-myristoleoyl-[acyl-carrier protein]  (cytosol)
   Genes: fabZ

49. Enoyl-[acyl-carrier-protein] reductase (NADPH) (n-C14:1) (EAR141y), EC 1.3.1.10
   H+ + NADPH + Trans-3-cis-7-myristoleoyl-[acyl-carrier protein] -> NADP+ + Cis-tetradec-7-enoyl-[acyl-carrier protein] (n-C14:1)  (cytosol)
   Genes: envM

50. 3-oxoacyl-[acyl-carrier-protein] synthase (n-C16:1) (3OAS161), EC 2.3.1.41
   H+ + Malonyl-[acyl-carrier protein] + Cis-tetradec-7-enoyl-[acyl-carrier protein] (n-C14:1) -> 3-oxo-cis-palm-9-eoyl-[acyl-carrier protein] + Acyl carrier protein + CO2  (cytosol)
   Genes: fabF or fabF

51. 3-oxoacyl-[acyl-carrier-protein] reductase (n-C16:1) (3OAR161), EC 1.1.1.100
   3-oxo-cis-palm-9-eoyl-[acyl-carrier protein] + H+ + NADPH -> (R)-3-hydroxy-cis-palm-9-eoyl-[acyl-carrier protein] + NADP+  (cytosol)
   Genes: fabG

52. 3-hydroxyacyl-[acyl-carrier-protein] dehydratase (n-C16:1) (3HAD161), EC 4.2.1.61
   (R)-3-hydroxy-cis-palm-9-eoyl-[acyl-carrier protein] -> H2O + Trans-3-cis-9-palmitoleoyl-[acyl-carrier protein]  (cytosol)
   Genes: fabZ

53. Enoyl-[acyl-carrier-protein] reductase (NADPH) (n-C16:1) (EAR161y), EC 1.3.1.10
   H+ + NADPH + Trans-3-cis-9-palmitoleoyl-[acyl-carrier protein] -> Cis-hexadec-9-enoyl-[acyl-carrier protein] (n-C16:1) + NADP+  (cytosol)
   Genes: envM

54. 1-hexadec-7-enoyl-sn-glycerol 3-phosphate O-acyltransferase (n-C16:1) (AGPAT161), EC 2.3.1.51
   1-hexadec-9-enoyl-sn-glycerol 3-phosphate + Cis-hexadec-9-enoyl-[acyl-carrier protein] (n-C16:1) -> Acyl carrier protein + 1,2-dihexadec-9-enoyl-sn-glycerol 3-phosphate  (cytosol)
   Genes: sll1848

55. CDP-diacylglycerol synthetase (n-C16:1) (DASYN161), EC 2.7.7.41
   CTP + H+ + 1,2-dihexadec-9-enoyl-sn-glycerol 3-phosphate -> CDP-1,2-dihexadec-9-enoylglycerol + Diphosphate  (cytosol)
   Genes: cdsA

56. Phosphatidylglycerol synthase (n-C16:1) (PGSA161), EC 2.7.8.5
   CDP-1,2-dihexadec-9-enoylglycerol + Glycerol 3-phosphate -> CMP + H+ + Phosphatidylglycerophosphate (dihexadec-9-enoyl, n-C16:1)  (cytosol)
   Genes: pgsA

57. Phosphatidylglycerol phosphate phosphatase (n-C16:1) (PGPP161), EC 3.1.3.27
   H2O + Phosphatidylglycerophosphate (dihexadec-9-enoyl, n-C16:1) -> Phosphatidylglycerol (dihexadec-9-enoyl, n-C16:1) + Phosphate  (cytosol)

58. Glycerol-3-phosphate acyltransferase (C16:1) (G3PAT161), EC 2.3.1.15
   Glycerol 3-phosphate + Cis-hexadec-9-enoyl-[acyl-carrier protein] (n-C16:1) -> 1-hexadec-9-enoyl-sn-glycerol 3-phosphate + Acyl carrier protein  (cytosol)
   Genes: sll1510 or sll1973

59. 3-oxoacyl-[acyl-carrier-protein] synthase (n-C18:1) (3OAS181), EC 2.3.1.179
   H+ + Cis-hexadec-9-enoyl-[acyl-carrier protein] (n-C16:1) + Malonyl-[acyl-carrier protein] -> 3-oxo-cis-vacc-11-enoyl-[acyl-carrier protein] + Acyl carrier protein + CO2  (cytosol)
   Genes: fabF or fabF

60. 3-oxoacyl-[acyl-carrier-protein] reductase (n-C18:1) (3OAR181), EC 1.1.1.100
   3-oxo-cis-vacc-11-enoyl-[acyl-carrier protein] + H+ + NADPH -> (R)-3-hydroxy-cis-vacc-11-enoyl-[acyl-carrier protein] + NADP+  (cytosol)
   Genes: fabG

61. 3-hydroxyacyl-[acyl-carrier-protein] dehydratase (n-C18:1) (3HAD181), EC 4.2.1.61
   (R)-3-hydroxy-cis-vacc-11-enoyl-[acyl-carrier protein] -> H2O + Trans-3-cis-11-vacceoyl-[acyl-carrier protein]  (cytosol)
   Genes: fabZ

62. Enoyl-[acyl-carrier-protein] reductase (NADPH) (n-C18:1) (EAR181y), EC 1.3.1.10
   H+ + NADPH + Trans-3-cis-11-vacceoyl-[acyl-carrier protein] -> NADP+ + Cis-octadec-11-enoyl-[acyl-carrier protein] (n-C18:1)  (cytosol)
   Genes: envM

63. 1-octadec-7-enoyl-sn-glycerol 3-phosphate O-acyltransferase (n-C18:1) (AGPAT181), EC 2.3.1.51
   1-octadec-11-enoyl-sn-glycerol 3-phosphate + Cis-octadec-11-enoyl-[acyl-carrier protein] (n-C18:1) -> Acyl carrier protein + 1,2-dioctadec-11-enoyl-sn-glycerol 3-phosphate  (cytosol)
   Genes: sll1848

64. CDP-diacylglycerol synthetase (n-C18:1) (DASYN181), EC 2.7.7.41
   CTP + H+ + 1,2-dioctadec-11-enoyl-sn-glycerol 3-phosphate -> CDP-1,2-dioctadec-11-enoylglycerol + Diphosphate  (cytosol)
   Genes: cdsA

65. Phosphatidylglycerol synthase (n-C18:1) (PGSA181), EC 2.7.8.5
   CDP-1,2-dioctadec-11-enoylglycerol + Glycerol 3-phosphate -> CMP + H+ + Phosphatidylglycerophosphate (dioctadec-11-enoyl, n-C18:1)  (cytosol)
   Genes: pgsA

66. Phosphatidylglycerol phosphate phosphatase (n-C18:1) (PGPP181), EC 3.1.3.27
   H2O + Phosphatidylglycerophosphate (dioctadec-11-enoyl, n-C18:1) -> Phosphatidylglycerol (dioctadec-11-enoyl, n-C18:1) + Phosphate  (cytosol)

67. Glycerol-3-phosphate acyltransferase (C18:1) (G3PAT181), EC 2.3.1.15
   Glycerol 3-phosphate + Cis-octadec-11-enoyl-[acyl-carrier protein] (n-C18:1) -> 1-octadec-11-enoyl-sn-glycerol 3-phosphate + Acyl carrier protein  (cytosol)
   Genes: sll1510 or sll1973

68. Beta-ketoacyl-ACP synthase (2) (KAS15), EC 2.3.1.180
   Acetyl-CoA + H+ + Malonyl-[acyl-carrier protein] -> Acetoacetyl-ACP + CO2 + CoA  (cytosol)
   Genes: fabF or fabF

69. CDP-diacylglycerol synthetase (n-C18:0) (DASYN180), EC 2.7.7.41
   CTP + H+ + 1,2-dioctadecanoyl-sn-glycerol 3-phosphate -> CDP-1,2-dioctadecanoylglycerol + Diphosphate  (cytosol)
   Genes: cdsA

70. Phosphatidylglycerol synthase (n-C18:0) (PGSA180), EC 2.7.8.5
   CDP-1,2-dioctadecanoylglycerol + Glycerol 3-phosphate -> CMP + H+ + Phosphatidylglycerophosphate (dioctadecanoyl, n-C18:0)  (cytosol)
   Genes: pgsA

71. Phosphatidylglycerol phosphate phosphatase (n-C18:0) (PGPP180), EC 3.1.3.27
   H2O + Phosphatidylglycerophosphate (dioctadecanoyl, n-C18:0) -> Phosphatidylglycerol (dioctadecanoyl, n-C18:0) + Phosphate  (cytosol)

72. Glycerol-3-phosphate acyltransferase (C18:0) (G3PAT180), EC 2.3.1.15
   Glycerol 3-phosphate + Octadecanoyl-ACP (n-C18:0ACP) -> 1-octadecanoyl-sn-glycerol 3-phosphate + Acyl carrier protein  (cytosol)
   Genes: sll1510 or sll1973

73. Stearoyl-CoA desaturase (delta-9 desaturase) (DES_9)
   2 Reduced ferredoxin + 2 H+ + O2 + Octadecanoyl-ACP (n-C18:0ACP) -> 2 Oxidized ferredoxin + 2 H2O + Cis-octadec-9-enoyl-[acyl-carrier protein] (n-C18 1)  (cytosol)
   Genes: desC_des9_

74. 1-octadec-enoyl-sn-glycerol 3-phosphate O-acyltransferase (n-C18 1) (AGPAT181_9)
   1-octadec-9-enoyl-sn-glycerol 3-phosphate + Cis-octadec-9-enoyl-[acyl-carrier protein] (n-C18 1) -> Acyl carrier protein + 1,2-dioctadec-9-enoyl-sn-glycerol 3-phosphate  (cytosol)
   Genes: sll1848

75. CDP-diacylglycerol synthetase (n-C18 1) (DASYN181_9)
   CTP + H+ + 1,2-dioctadec-9-enoyl-sn-glycerol 3-phosphate -> CDP-1,2-dioctadec-9-enoylglycerol + Diphosphate  (cytosol)
   Genes: cdsA

76. Phosphatidylglycerol synthase (n-C18 1) (PGSA181_9)
   CDP-1,2-dioctadec-9-enoylglycerol + Glycerol 3-phosphate -> CMP + H+ + Phosphatidylglycerophosphate (dioctadec-9-enoyl, n-C18 1)  (cytosol)
   Genes: pgsA

77. Phosphatidylglycerol phosphate phosphatase (n-C18 1) (PGPP181_9)
   H2O + Phosphatidylglycerophosphate (dioctadec-9-enoyl, n-C18 1) -> Phosphatidylglycerol (dioctadec-9-enoyl, n-C18 1) + Phosphate  (cytosol)

78. Glycerol-3-phosphate acyltransferase (C18 1) (G3PAT181_9)
   Glycerol 3-phosphate + Cis-octadec-9-enoyl-[acyl-carrier protein] (n-C18 1) -> 1-octadec-9-enoyl-sn-glycerol 3-phosphate + Acyl carrier protein  (cytosol)
   Genes: sll1510 or sll1973

79. Stearoyl-CoA desaturase (delta-12 desaturase) (DES_12)
   2 Reduced ferredoxin + 2 H+ + O2 + Cis-octadec-9-enoyl-[acyl-carrier protein] (n-C18 1) -> 2 Oxidized ferredoxin + 2 H2O + Linoleoyl-ACP (n-C18 2ACP)  (cytosol)
   Genes: desA

80. 1-octadec-enoyl-sn-glycerol 3-phosphate O-acyltransferase (n-C18 2) (AGPAT182_9_12)
   1-octadec-9-12-dienoyl-sn-glycerol 3-phosphate + Linoleoyl-ACP (n-C18 2ACP) -> Acyl carrier protein + 1,2-dioctadec-9-12-dienoyl-sn-glycerol 3-phosphate  (cytosol)
   Genes: sll1848

81. CDP-diacylglycerol synthetase (n-C18 2) (DASYN182_9_12)
   CTP + H+ + 1,2-dioctadec-9-12-dienoyl-sn-glycerol 3-phosphate -> CDP-1,2-dioctadec-9-12-dienoylglycerol + Diphosphate  (cytosol)
   Genes: cdsA

82. Phosphatidylglycerol synthase (n-C18 2) (PGSA182_9_12)
   CDP-1,2-dioctadec-9-12-dienoylglycerol + Glycerol 3-phosphate -> CMP + H+ + Phosphatidylglycerophosphate (dioctadec-9-12-dienoyl, n-C18 2)  (cytosol)
   Genes: pgsA

83. Phosphatidylglycerol phosphate phosphatase (n-C18 2) (PGPP182_9_12)
   H2O + Phosphatidylglycerophosphate (dioctadec-9-12-dienoyl, n-C18 2) -> Phosphatidylglycerol (dioctadec-9-12-dienoyl, n-C18 2) + Phosphate  (cytosol)

84. Glycerol-3-phosphate acyltransferase (C18 2) (G3PAT182_9_12)
   Glycerol 3-phosphate + Linoleoyl-ACP (n-C18 2ACP) -> 1-octadec-9-12-dienoyl-sn-glycerol 3-phosphate + Acyl carrier protein  (cytosol)
   Genes: sll1510 or sll1973

85. Stearoyl-CoA desaturase (delta-15 desaturase) (DES_15)
   2 Reduced ferredoxin + 2 H+ + O2 + Linoleoyl-ACP (n-C18 2ACP) -> 2 Oxidized ferredoxin + 2 H2O + A-lineloyl-ACP (n-C18 3ACP)  (cytosol)
   Genes: desB

86. 1-octadec-enoyl-sn-glycerol 3-phosphate O-acyltransferase (n-C18 3) (AGPAT183_9_12_15)
   1-octadec-9-12-15-trienoyl-sn-glycerol 3-phosphate + A-lineloyl-ACP (n-C18 3ACP) -> Acyl carrier protein + 1,2-dioctadec-9-12-15-trienoyl-sn-glycerol 3-phosphate  (cytosol)
   Genes: sll1848

87. CDP-diacylglycerol synthetase (n-C18 3) (DASYN183_9_12_15)
   CTP + H+ + 1,2-dioctadec-9-12-15-trienoyl-sn-glycerol 3-phosphate -> CDP-1,2-dioctadec-9-12-15-trienoylglycerol + Diphosphate  (cytosol)
   Genes: cdsA

88. Phosphatidylglycerol synthase (n-C18 3) (PGSA183_9_12_15)
   CDP-1,2-dioctadec-9-12-15-trienoylglycerol + Glycerol 3-phosphate -> CMP + H+ + Phosphatidylglycerophosphate (dioctadec-9-12-15-trienoyl, n-C18 3)  (cytosol)
   Genes: pgsA

89. Phosphatidylglycerol phosphate phosphatase (n-C18 3) (PGPP183_9_12_15)
   H2O + Phosphatidylglycerophosphate (dioctadec-9-12-15-trienoyl, n-C18 3) -> Phosphatidylglycerol (dioctadec-9-12-15-trienoyl, n-C18 3) + Phosphate  (cytosol)

90. Glycerol-3-phosphate acyltransferase (C18 3) (G3PAT183_9_12_15)
   Glycerol 3-phosphate + A-lineloyl-ACP (n-C18 3ACP) -> 1-octadec-9-12-15-trienoyl-sn-glycerol 3-phosphate + Acyl carrier protein  (cytosol)
   Genes: sll1510 or sll1973

91. Stearoyl-CoA desaturase (delta-6 desaturase) (DES_6)
   2 Reduced ferredoxin + 2 H+ + O2 + A-lineloyl-ACP (n-C18 3ACP) -> 2 Oxidized ferredoxin + 2 H2O + OctadecatetraenoilACP  (cytosol)
   Genes: desD_des6_

92. 1-octadec-enoyl-sn-glycerol 3-phosphate O-acyltransferase (n-C18 4) (AGPAT184_6_9_12_15)
   1-octadec-6-9-12-15-tetraenoyl-sn-glycerol 3-phosphate + OctadecatetraenoilACP -> Acyl carrier protein + 1,2-dioctadec-6-9-12-15-tetraenoyl-sn-glycerol 3-phosphate  (cytosol)
   Genes: sll1848

93. CDP-diacylglycerol synthetase (n-C18 4) (DASYN184_6_9_12_15)
   CTP + H+ + 1,2-dioctadec-6-9-12-15-tetraenoyl-sn-glycerol 3-phosphate -> CDP-1,2-dioctadec-6-9-12-15-tetraenoylglycerol + Diphosphate  (cytosol)
   Genes: cdsA

94. Phosphatidylglycerol synthase (n-C18 4) (PGSA184_6_9_12_15)
   CDP-1,2-dioctadec-6-9-12-15-tetraenoylglycerol + Glycerol 3-phosphate -> CMP + H+ + Phosphatidylglycerophosphate (dioctadec-6-9-12-15-tetraenoyl, n-C18 4)  (cytosol)
   Genes: pgsA

95. Phosphatidylglycerol phosphate phosphatase (n-C18 4) (PGPP184_6_9_12_15)
   H2O + Phosphatidylglycerophosphate (dioctadec-6-9-12-15-tetraenoyl, n-C18 4) -> Phosphatidylglycerol (dioctadec-6-9-12-15-tetraenoyl, n-C18 4) + Phosphate  (cytosol)

96. Glycerol-3-phosphate acyltransferase (C18 3) (G3PAT183_6_9_12)
   Glycerol 3-phosphate + OctadecatetraenoilACP -> 1-octadec-6-9-12-15-tetraenoyl-sn-glycerol 3-phosphate + Acyl carrier protein  (cytosol)
   Genes: sll1510 or sll1973

97. Stearoyl-CoA desaturase (delta-6 desaturase) (DES_6B)
   2 Reduced ferredoxin + 2 H+ + O2 + Linoleoyl-ACP (n-C18 2ACP) -> 2 Oxidized ferredoxin + 2 H2O + G-linolenoilACP  (cytosol)
   Genes: desD_des6_

98. 1-octadec-enoyl-sn-glycerol 3-phosphate O-acyltransferase (n-C18 3) (AGPAT183_6_9_12)
   1-octadec-6-9-12trienoyl-sn-glycerol 3-phosphate + G-linolenoilACP -> Acyl carrier protein + 1,2-dioctadec-6-9-12-trienoyl-sn-glycerol 3-phosphate  (cytosol)
   Genes: sll1848

99. CDP-diacylglycerol synthetase (n-C18 3) (DASYN183_6_9_12)
   CTP + H+ + 1,2-dioctadec-6-9-12-trienoyl-sn-glycerol 3-phosphate -> CDP-1,2-dioctadec-6-9-12-trienoylglycerol + Diphosphate  (cytosol)
   Genes: cdsA

100. Phosphatidylglycerol synthase (n-C18 3) (PGSA183_6_9_12)
   CDP-1,2-dioctadec-6-9-12-trienoylglycerol + Glycerol 3-phosphate -> CMP + H+ + Phosphatidylglycerophosphate (dioctadec-6-9-12-trienoyl, n-C18 3)  (cytosol)
   Genes: pgsA

101. Phosphatidylglycerol phosphate phosphatase (n-C18 3) (PGPP183_6_9_12)
   H2O + Phosphatidylglycerophosphate (dioctadec-6-9-12-trienoyl, n-C18 3) -> Phosphatidylglycerol (dioctadec-6-9-12-trienoyl, n-C18 3) + Phosphate  (cytosol)

102. Glycerol-3-phosphate acyltransferase (C18 4) (G3PAT184_6_9_12_15)
   Glycerol 3-phosphate + G-linolenoilACP -> 1-octadec-6-9-12trienoyl-sn-glycerol 3-phosphate + Acyl carrier protein  (cytosol)
   Genes: sll1510 or sll1973

Genes: fabZ, fabG, sll1848, fabF, sll1510, sll1973, envM, cdsA, desA, desB, desD_des6_, desC_des9_, fabH, fabD, pgsA